Compound: ortho-Aminoazotoluene
KEGG compound C19188
Also called: C.I. Solvent Yellow 3

[Properties]
* Formula: C14H15N3
* Exact mass: 225.1266
* Mol weight: 225.29

[Cross-references]
* CAS: 97-56-3
* PubChem: 124489860
* ChEBI: 82285
